Assembly and Release of Dengue Virus Virions

Organism: Homo sapiens
Source: Reactome R-HSA-9918476

The newly synthesized Dengue virus (DENV) positive-sense RNA (+ssRNA) genomes are packaged into viral particles in the endoplasmic reticulum (ER), where they associate with the structural viral proteins C, prM, and E (reviewed in Rodenhuis Zybert et al. 2010).
The immature viral particles are transported through the Golgi apparatus to exocytic vesicles, where prM is cleaved to form mature virions. In mature virions, E is organized as 90 head-to-tail orientated dimers of E:M heterodimers, which lie in sets of three, nearly parallel to each other and to the viral surface, forming a smooth ‘‘herringbone’’ configuration (E:M:M:E; reviewed in Rodenhuis-Zybert et al. 2010). Three E:M:M:E tetramers present in each icosahedral asymmetric unit exist in three chemically distinct environments and may therefore play a distinct role in different stages of the infection (reviewed in Rodenhuis-Zybert et al. 2010; Pierson & Diamond, 2012; Apte-Sengupta et al., 2014). The mature virions are released from the cell via exocytosis.
Evidence (PubMed): 25462445, 21388812, 22445964

Part of: Dengue Virus Infection

Steps in order:

1. C dimer localizes to lipid droplets
Inputs: C dimer [cytosol]
Outputs: C dimer [lipid droplet]
Positive regulators: GBF1(1-1860) [lipid droplet]
While Dengue capsid (C) protein is not predominantly an ER membrane protein, it can be found near the ER (reviewed in Byk & Gamarnik, 2016). The C dimer uses the GBF1/ARF/COPI transport system to localize to lipid droplets. The biological function of this process is unclear (Samsa et al., 2009; Iglesias et al., 2015). Specific hydrophobic residues in the C protein are key to its association with membranes (reviewed in Byk & Gamarnik, 2016), with specific residues (L50, L54) shown to be crucial for lipid droplet association in BHK (hamster) cells (Samsa et al., 2009).
Where:
  C dimer = complex of 2 C (Unknown)
Evidence (PubMed): 26031340, 27501261, 19851456
Follows, from another pathway: C forms a dimer (in Maturation of DENV proteins); C dimer gets exported from nucleus (in Maturation of DENV proteins)
Followed by: step 2

2. Protein C coats dengue genomic +ssRNA
Inputs: 60 C dimer [lipid droplet] + DENV m7G(5')pppAm-capped genomic +ssRNA (DENCMEMSB) [cytosol]
Outputs: Dengue viral capsid [viral capsid]
The capsid protein of dengue virus, known as Protein C, coats the genomic +ssRNA to form a spherical/globular ribonucleocapsid of low molecular weight (Kuhn et al. 2002; Boon et al., 2023; Mebus-Antunes et al., 2022; reviewed in Apte-Sengupta et al., 2014; Tan et al., 2020). There is differing evidence for the number of C molecules involved. Here we show 60 C molecules forming the capsid.
Where:
  DENV m7G(5')pppAm-capped genomic +ssRNA (DENCMEMSB): with 5'-end (N7-methyl 5'-triphospho-guanosine)-(2'-O-methyl-adenosine)(2−) residue at 1
  Dengue viral capsid = complex of 60 C dimer, DENV m7G(5')pppmA-(+)-RNA (DENCMEMSB)
  DENV m7G(5')pppmA-(+)-RNA (DENCMEMSB): with 5'-end (N7-methyl 5'-triphospho-guanosine)-(2'-O-methyl-adenosine)(2−) residue at 1
Evidence (PubMed): 11893341, 37175867, 32463839, 25462445, 35231063
Follows, from another pathway: C forms a dimer (in Maturation of DENV proteins); DENV capped genome (+)-RNA dissociates from RC (in Dengue Virus Genome Translation and Replication)
Followed by: step 4

3. prM:E forms head-to-tail dimers
Inputs: 2 prM:E
Outputs: E:prM:prM:E
Location: endoplasmic reticulum membrane
Two prM:E heterodimers interact head-to-tail to form a prM:E:E:prM heterotetramer, which is the building block for the immature viral outer layer (Zhang et al., 2003; reviewed by Apte-Sengupta et al., 2014).
Where:
  prM:E = complex of N4GlycoAsn-prM (Unknown), N-glycan myristoyl-E (Unknown)
  N4GlycoAsn-prM (Unknown): with N4-glycosyl-L-asparagine at 183, N4-glycosyl-L-asparagine at 121, N4-glycosyl-L-asparagine at 145, N4-glycosyl-L-asparagine at 166
  N-glycan myristoyl-E (Unknown): with N4-glycosyl-L-asparagine at 347, N4-glycosyl-L-asparagine at 433, N-myristoylglycine
  E:prM:prM:E = complex of 2 prM:E
Evidence (PubMed): 14528291, 25462445
Follows, from another pathway: prM binds E (in Maturation of DENV proteins)
Followed by: step 4

4. DENV virion buds into ER lumen
Inputs: 90 E:prM:prM:E [endoplasmic reticulum membrane] + Dengue viral capsid [viral capsid] + PS [endoplasmic reticulum membrane]
Outputs: DENV-2 immature virion [endoplasmic reticulum lumen]
Positive regulators: Nucleolin [cytosol] | TSG101 [cytosol] | YBX1 [cytosol]
The nucleocapsid complex, localized on the cytosolic side of the ER membrane, associates with the viral glycoproteins on the lumenal side of the ER membrane, and buds into the ER lumen, forming an immature virion (reviewed by Apte-Sengupta et al., 2014; Barnard et al., 2021). Budding can also happen without capsids (e.g., formation of subviral particles), indicating that the mechanisms ensuring efficient nucleocapsid incorporation into budding viral membranes are not well understood (reviewed by Apte-Sengupta et al., 2014). The lipid content of DENV-2 virions differs significantly when produced in mammalian (rhesus monkey kidney LLC-MK2) versus insect (Aedes albopictus C6/36) cells (Hitakarun et al., 2022). As placeholder for all included lipids we show phosphatidylserine (PS). Formation of infectious DENV-2 virions and their subsequent secretion depends on Y-box-binding protein 1 (YBX1) (Diosa-Toro et al., 2022, using DENV-2 NGC), as well as nucleolin (NCL; Balinsky et al., 2013, using DENV-2 Tonga/74; reviewed in Barnard et al., 2021). Tumor susceptibility gene 101 (TSG101) protein, part of the Endosomal Sorting Complexes required for Transport (ESCRT), is required for viral budding (Tabata et al., 2016, using DENV-2 NGC).
Where:
  PS = 3-sn-phosphatidyl-L-serine
  DENV-2 immature virion = complex of Dengue viral capsid, PS, 90 E:prM:prM:E
Evidence (PubMed): 30853381, 27545892, 25462445, 39375358, 30118512, 23241927, 36423175, 24027323, 35189699, 33423940
Followed by: step 5

5. Immature virion localizes to Golgi lumen
Inputs: DENV-2 immature virion [endoplasmic reticulum lumen]
Outputs: DENV-2 immature virion [Golgi lumen]
Positive regulators: KDELR1 [endoplasmic reticulum-Golgi intermediate compartment membrane] | YBX1 [cytosol]
The DENV immature virion localizes to Golgi lumen via the secretory pathway (reviewed by Apte-Sengupta et al., 2014); this was observed for Dengue-2 virus (New Guinea C, NGC strain) in LLC-MK2 monkey kidney cells (Demsey et al., 1974). Assembly and localization to the Golgi of DENV-2 NGC virions depends on Y-box-binding protein 1 (YBX1) (Diosa-Toro et al., 2022). ER-to-Golgi transport, and thus Golgi localization, of DENV-2 virions is dependent on ER lumen protein-retaining receptor 1 (KDELR1) (Li et al., 2015).
Evidence (PubMed): 4591567, 25462445, 25753416, 35189699
Followed by: step 6

6. Immature virion localizes to exocytic vesicle
Inputs: DENV-2 immature virion [Golgi lumen]
Outputs: DENV-2 immature virion [exocytic vesicle]
Positive regulators: MyrG2-PalmC3-LYN [lysosomal membrane] | p-CLINT1 [cytosol]
Inhibitors (-): dasatinib [cytosol]
The DENV immature virion localizes to exocytic vesicles via the secretory pathway (Martins et al., 2018; reviewed by Apte-Sengupta et al., 2014). A requirement for the transport is Clathrin interactor 1 (CLINT1), phosphorylated at Thr-294 by the BMP-2-inducible protein kinase (BMP2K, BIKE) (Schor et al., 2022). It has also been shown that DENV uses the secretory autophagosome pathway for egress and that this requires the Tyrosine-protein kinase LYN (Li et al., 2020). DENV also exploits autophagy vesicles for transmission by human dendritic cells (Cloherty et al., 2024; for a review on viruses and secretory autophagy see Pleet et al., 2018)
Dasatinib, a small molecule approved for the treatment of leukemia, inhibits tyrosine kinases like LYN and affects DENV virion assembly (Chu & Yang, 2007; Wispelaere et al., 2013; reviewed in García-Cárceles et al., 2022).
Where:
  MyrG2-PalmC3-LYN: with N-myristoylglycine at 2, S-palmitoyl-L-cysteine at 3
  dasatinib = dasatinib [Guide to Pharmacology:5678]
  p-CLINT1: with O-phospho-L-threonine at 294
Evidence (PubMed): 35452674, 25462445, 23616652, 17360676, 30131785, 33060596, 33970631, 30406039, 38863700
Followed by: step 7

7. Furin cleaves prM:E
Inputs: 90 H2O + DENV-2 immature virion
Outputs: Dengue capsid:nxPS:90xE:M:M:E + 90 N-glycan pr (Unknown)
Location: exocytic vesicle
Catalyst: Furin, serine-type endopeptidase activity (EC 3.4.21.-)
Inhibitors (-): luteolin [cytosol] | niclosamide
Shortly before the virion exits the cell, at the low pH conditions of the late secretory pathway, the trimers of Dengue virus prM:E heterodimers change their conformation such that the host's furin (FURIN) protease is able to cleave them, releasing the pr peptide. This reaction is essential for the activation/maturation of the virion (Stadler et al., 1997, using tick-borne encephalitis virus, TBEV; Zheng et al., 2014, using DENV-1). Virion maturation exposes a lipid pocket on E proteins, enabling it to bind (more) phosphatidylethanolamine (PE), and possibly improving the stabilization of the virion (Renner et al., 2021).
Luteolin is a flavonoid, occuring in a wide spectrum of plants. It inhibits furin protease activity in vitro and reduces DENV-2 (EDEN2 strain) viremia in mice (Peng et al., 2017). From this result we infer that furin cleavage occurs in DENV-2.
Niclosamide is an approved anthelminthic and causes endosomal deacidification, suppressing virion membrane fusion on entry and virion maturation on release (Kao et al., 2018).
Where:
  Dengue capsid:nxPS:90xE:M:M:E = complex of Dengue viral capsid, PS, 90 E:M:M:E
  E:M:M:E = complex of 2 E:M
  E:M = complex of M (Unknown), N-glycan myristoyl-E (Unknown)
  N-glycan pr (Unknown): with N4-glycosyl-L-asparagine at 183, N4-glycosyl-L-asparagine at 121, N4-glycosyl-L-asparagine at 145, N4-glycosyl-L-asparagine at 166
  luteolin = luteolin [Guide to Pharmacology:5215]
  niclosamide = niclosamide [Guide to Pharmacology:8494]
Evidence (PubMed): 30125275, 9343204, 24846574, 33623019, 28389141
Follows, from another pathway: pre-M is N-glycosylated (in Maturation of DENV proteins)
Followed by: step 8

8. PE binds to mature Dengue virion
Inputs: Dengue capsid:nxPS:90xE:M:M:E + PE
Outputs: Dengue capsid:nxPE:nxPS:90xE:M:M:E
Location: exocytic vesicle
Virion maturation exposes a lipid pocket on E proteins. Renner et al. (2021) demonstrated using cryo-EM that in flaviviruses such as Spondweni virus (SPOV) and Dengue virus serotype 2 (DENV-2), produced in Aedes albopictus C6/36 mosquito cells, this pocket binds one molecule of phosphatidylethanolamine (PE), a lipid noted by the authors as abundant in these host cells. This binding may also stabilize the virion (Renner et al., 2021).
Where:
  PE = phosphatidylethanolamine zwitterion
  Dengue capsid:nxPE:nxPS:90xE:M:M:E = complex of PE, Dengue viral capsid, PS, 90 E:M:M:E
Evidence (PubMed): 33623019
Followed by: step 9

9. Mature virion is released
Inputs: Dengue capsid:nxPE:nxPS:90xE:M:M:E [exocytic vesicle]
Outputs: Dengue capsid:nxPS:90xE:M:M:E [extracellular region]
The exocytic vesicle fuses with the plasma membrane, releasing the mature DENV virion to extracellular space (reviewed by Apte-Sengupta et al., 2014).
Evidence (PubMed): 25462445, 33623019

Members (8): CLINT1, FURIN, GBF1, KDELR1, LYN, NUCLEOLIN, TSG101, YBX1
Dengue virus 2 Thailand/16681/84 genes: Unknown
dengue virus type 2 genes: DENCMEMSB